nucleotide diphosphatase
EC 3.6.1.9
Class: Hydrolases > Acting on acid anhydrides > In phosphorus-containing anhydrides
Systematic name: nucleoside-triphosphate diphosphohydrolase
Also called: ENPP1 (gene name); nucleotide pyrophosphatase; nucleotide-sugar pyrophosphatase; nucleoside-triphosphate diphosphatase

[Reaction]
- a nucleoside triphosphate + H2O = a nucleotide + diphosphate

[Reactions in KEGG]
- FAD + H2O <=> AMP + FMN (R00160)
- Deamino-NAD+ + H2O <=> AMP + Nicotinate D-ribonucleotide (R03004)
- NAD+ + H2O <=> AMP + Nicotinamide D-ribonucleotide (R00103)
- UDP-glucose + H2O <=> UMP + D-Glucose 1-phosphate (R00287)
- CTP + H2O <=> CMP + Diphosphate (R00515)
- ATP + H2O <=> AMP + Diphosphate (R00087)
- Dephospho-CoA + H2O <=> Pantetheine 4'-phosphate + AMP (R03036)
- GTP + H2O <=> GMP + Diphosphate (R00426)
- UTP + H2O <=> UMP + Diphosphate (R00662)
- Nucleoside triphosphate + H2O <=> Nucleotide + Diphosphate (R01532)
- dTTP + H2O <=> dTMP + Diphosphate (R11323)

[Substrates]
- nucleoside triphosphate; H2O

[Products]
- nucleotide; diphosphate

[Pathways]
- Purine metabolism (map00230)
- Pyrimidine metabolism (map00240)
- Starch and sucrose metabolism (map00500)
- Riboflavin metabolism (map00740)
- Nicotinate and nicotinamide metabolism (map00760)
- Pantothenate and CoA biosynthesis (map00770)
- Metabolic pathways (map01100)
- Biosynthesis of secondary metabolites (map01110)

[Comment]
- The enzyme preferentially hydrolyses ATP, but can also hydrolyse other nucleoside 5' triphosphates such as GTP, CTP, TTP and UTP to their corresponding monophosphates. In vitro the enzyme also acts as a nucleotidohydrolase on ADP, NAD+, NADP+, FAD, and CoA.

[Orthologs]
- nucleoside triphosphate diphosphatase (mazG, K04765): E. coli mazG
- ectonucleotide pyrophosphatase/phosphodiesterase family member 1/3 (ENPP1_3, CD203, K01513): human ENPP1, ENPP3; Arabidopsis AT4G29680

[History]
- EC 3.6.1.9 created 1961 (EC 3.6.1.19 created 1972, incorporated 2016), modified 2016

[References]
- Chern CJ et al. Purification and properties of a nucleoside triphosphate pyrophosphohydrolase from red cells of the rabbit. J Biol Chem 244:5489-95 (1969) PMID:4310599
- Kelly SJ et al. Hydrolysis of phosphonate esters catalyzed by 5'-nucleotide phosphodiesterase. Biochemistry 14:4983-8 (1975) PMID:170964
- Landt M and Butler LG. 5'-Nucleotide phosphodiesterase: isolation of covalently bound 5'-adenosine monophosphate, an intermediate in the catalytic mechanism. Biochemistry 17:4130-5 (1978) PMID:213103
- Zhang J and Inouye M. MazG, a nucleoside triphosphate pyrophosphohydrolase, interacts with Era, an essential GTPase in Escherichia coli. J Bacteriol 184:5323-9 (2002) PMID:12218018
